A biochemical reaction

Equation
S-Adenosyl-L-methionine + Geranyl diphosphate <=> S-Adenosyl-L-homocysteine + (E)-2-Methylgeranyl diphosphate

Compounds
* S-Adenosyl-L-methionine (C00019, C15H22N6O5S)
* S-Adenosyl-L-homocysteine (C00021, C14H20N6O5S)
* Geranyl diphosphate (C00341, C10H20O7P2)
* (E)-2-Methylgeranyl diphosphate (C20235, C11H22O7P2)

Substrate-product pairs
* S-Adenosyl-L-methionine / S-Adenosyl-L-homocysteine (RC00003)
* Geranyl diphosphate / (E)-2-Methylgeranyl diphosphate (RC02736)

The reaction described above: S-adenosyl-L-methionine:geranyl-diphosphate 2-C-methyltransferase
KEGG reaction R09940

Enzymes
* geranyl diphosphate 2-C-methyltransferase (EC 2.1.1.255)

Cross-references
* RHEA: 32522
